Coenzyme A biosynthesis in Pseudomonas entomophila (strain DSM 28517 / CCUG 61470 / CECT 7985 / L48)

Class: Cofactor biosynthesis

Sub-pathway: CoA from (R)-pantothenate
Step 4 of 5: Phosphopantetheine adenylyltransferase, gene coaD (PSEEN0290), UniProt Q1IGF0, EC 2.7.7.3
  (R)-4'-phosphopantetheine + ATP + H(+) = 3'-dephospho-CoA + diphosphate [RHEA:19801]
  Cofactors: Mg(2+)
  Location: Cytoplasm
  Function: Reversibly transfers an adenylyl group from ATP to 4'-phosphopantetheine, yielding dephospho-CoA (dPCoA) and pyrophosphate.
  Evidence for the pathway: by sequence model
